Curated chemical-gene interactions, Comparative Toxicogenomics Database
Organism: Bos taurus

Interactions in context:
- the compound inhibits the reaction [Dihydrotestosterone results in increased expression of FSHR mRNA] (PMID 16641147)
- the compound inhibits the reaction [Testosterone results in increased expression of FSHR mRNA] (PMID 16641147)

Compound: bicalutamide (MeSH C053541)
